Possible Homo sapiens genes, matched automatically to the figure's text: GSC, KEAP1, CUL3, PPL

Caption: Mechanistic map of the Keap1-Nrf2-ARE signaling pathway. BTB, broad complex, tramtrack and bric-à-Brac; CUL3, cullin 3; DGR, double glycine repeat; HO-1, Heme Oxygenase-1; IVR, intervening region; NQO1, NAD(P)H:quinone oxidoreductase 1; PPI, proton pump inhibitors; RNS, reactive nitrogen species; ROS, reactive oxygen species; sMaf, specific macrophage activation factor; SOD, superoxide dismutase; GSC, glioblastoma stem cell. The figure is created with BioRender.com.
Paper: Advances in Immunosuppressive Agents Based on Signal Pathway. Zhiqing Xu, et al. Front Pharmacol. 2022;13:917162. PMC9178660, F4
Pathway figure: Advances in Immunosuppressive Agents Based on Signal Pathway
